Organism: Homo sapiens
EC: 3.6.4.-
Specific function: DNA helicase which plays a role in chromatin-remodeling following DNA damage. Targeted to sites of DNA damage through interaction with poly(ADP-ribose) and functions to regulate chromatin during DNA repair. Able to catalyze nucleosome sliding in an ATP-dependent manner. Helicase activity is strongly stimulated upon poly(ADP-ribose)-binding.

## Associated metabolites
Adenosine triphosphate; Water; ADP; Phosphate

## Gene Ontology
Biological process: chromatin remodeling; DNA repair
Cellular component: cytoplasm; plasma membrane; nucleus
Molecular function: ATP-dependent DNA helicase activity; ATP binding; DNA binding; nucleotide binding

Protein: Chromodomain-helicase-DNA-binding protein 1-like (gene CHD1L, UniProt Q86WJ1, HMDBP11637, locus 1q12); also called Amplified in liver cancer protein 1